Oxysterol-binding protein homolog 1 (OSH1, YAR042W, UniProt P35845)

Organism: Saccharomyces cerevisiae S288C
Location: Cytoplasm. Golgi apparatus membrane. Nucleus outer membrane.
General function: Involved in identical protein binding
Specific function: Lipid-binding protein involved in maintenance of intracellular sterol distribution and homeostasis. Binds to phosphoinositides. May be involved in formation of PMN vesicles by altering the membrane lipid composition

Gene Ontology:
Process: primary metabolic process; lipid metabolic process; steroid metabolic process; metabolic process

References:
PMID 8086466, PMID 12727870, PMID 7731988, PMID 12844361, PMID 8017104, PMID 11408574, PMID 11238399, PMID 15173322, PMID 15367582, PMID 15023338, PMID 15665377, PMID 17330950, PMID 17287358, PMID 17563356, PMID 18407956